MNXR185519: reaction in the MetaNetX namespace

Reaction: adenosine 3',5'-bisphosphate (MNXM1103458) = CoA (MNXM727276) + an apo-[VibB aryl-carrier protein] (MNXM9232)
Not balanced or not checked.
Compounds:
- adenosine 3',5'-bisphosphate (MNXM1103458; chebi:58343), C10H11N5O10P2, charge -4, SMILES NC1=NC=NC2=C1N=CN2[C@@H]1O[C@H](COP(=O)([O-])[O-])[C@@H](OP(=O)([O-])[O-])[C@H]1O
- CoA (MNXM727276; chebi:57287), C21H32N7O16P3S, charge -4, SMILES CC(C)(COP(=O)([O-])OP(=O)([O-])OC[C@H]1O[C@@H](N2C=NC3=C2N=CN=C3N)[C@H](O)[C@@H]1OP(=O)([O-])[O-])[C@@H](O)C(=O)NCCC(=O)NCCS
- an apo-[VibB aryl-carrier protein] (MNXM9232; metacycM:VibB), C3H5NO2*2, charge 0, SMILES [*]N[C@@H](CO)C([*])=O

The same reaction in each source database:
- ModelSEED rxn44074: CoA + VibB = Adenosine 3-5-bisphosphate + H+
